# TC 2: Electrochemical Potential-driven Transporters

Secondary carrier-type facilitators. Transport systems are included in this category if they utilize a carrier-mediated process to catalyze uniport (a single species is transported by facilitated diffusion in a process not coupled to the utilization of a primary source of energy), antiport (two or more species are transported in opposite directions in a tightly coupled process not directly linked to a form of energy other than chemiosmotic energy) and/or symport (two or more species are transported together in the same direction in a tightly coupled process not directly linked to a form of energy other than chemiosmotic energy). These systems are usually stereospecific. Solute:solute countertransport is a characteristic feature of secondary carriers. The dynamic association of transporters and enzymes creates functional membrane transport metabolons that channel substrates typically obtained from the extracellular compartment directly into their cellular metabolism (Moraes and Reithmeier 2012).

The membranes of eukaryotic cells are known to harbor microdomains called lipid rafts. López and Kolter (2010), among others, showed that bacterial membranes contain microdomains functionally similar to those of eukaryotic cells. These membrane microdomains from diverse bacteria harbor proteins involved in signaling and transport. Inhibition of lipid raft formation through the action of zaragozic acid - a known inhibitor of squalene synthases - impaired biofilm formation and protein secretion but not cell viability.

A major limitation to systems-level de-orphanization campaigns is the absence of a structured, language-controlled chemical annotation, but Meixner et al. 2020 described a manual annotation of SLCs. The annotation of substrates, transport mechanism, coupled ions, and subcellular localization for 446 human SLCs confirmed that ~30% of these were still functional orphans and lacked known substrates. Application of a substrate-based ontology to transcriptomic datasets identified SLC-specific responses to external perturbations, while a machine-learning approach based on the annotation allowed identification of potential substrates for several orphan SLCs. The annotation is available at https://opendata.cemm.at/gsflab/slcontology (Meixner et al. 2020). Protein structure encodings and sequence embeddings have been applied for transporter substrate predictions (Denger and Helms 2025).

Subclasses in Class 2 include:

2.A Porters (uniporters, symporters, antiporters). Transport systems are included in this subclass if they utilize a carrier-mediated process to catalyze uniport (a single species is transported either by facilitated diffusion or in a membrane potential-dependent process if the solute is charged), antiport (two or more species are transported in opposite directions in a tightly coupled process, not coupled to a direct form of energy other than chemiosmotic energy) and/or symport (two or more species are transported together in the same direction in a tightly coupled process, not coupled to a direct form of energy other than chemiosmotic energy).

2.B Non-ribosomally synthesized porters. These substances, like non-ribosomally synthesized channels, may be depsipeptides or non-peptide-like substances. They complex a cation in their hydrophilic interior and facilitate translocation of the complex across the membrane, exposing their hydrophobic exterior, by moving from one side of the bilayer to the other. If the free porter can cross the membrane in the uncomplexed form, the transport process can be electrophoretic, but if only the complex crosses the membrane, transport is electroneutral.

2.C Ion gradient-driven energizers. Normally, outer membrane porins (1.B) of Gram-negative bacteria catalyze passive transport of solutes across the membrane, but coupled to eeenergizers,, they may accumulate their substrates in the periplasm against large concentration gradients. These energizers use the ppproton motive force (pmf) across the cytoplasmic membrane, probably by allowing the electrophoretic transport of protons, and conveying conformational change to the outer membrane receptor/porins. Homologous energizers drive bacterial flagellar motility. The mechanism is poorly understood, but these energizers undoubtedly couple proton (H+) or sodium (Na+) fluxes through themselves to the energized process.

2.D Transcompartment Lipid Carriers. Human ORP5 is proposed to function in nonvesicular transfer of low-density lipoprotein-derived cholesterol (LDL-C) from late endosomes/lysosomes to the endoplasmic reticulum (ER) while human ORP8 may modulate lipid homeostasis and sterol regulatory element binding protein (SREBP) activity. Both ORP5 and ORP8 contain an N-terminal Pleckstrin homology (PH) domain (residues 125 - 250), a C-terminal Oxysterol binding protein (OSBP-related) domain, and a C-terminal TMS that localizes ORP5 to the ER. Oxysterol binding proteins comprise a multigene family that is conserved in yeast, flies, worms, mammals and plants. OSBPs and ORPs are involved in the transport and metabolism of cholesterol and related lipids in eukaryotes. OSBP PH domains bind to membrane phosphoinositides and thus play a role in intracellular targeting. They have a wide range of purported functions including sterol transport, cell cycle control, pollen development and vesicle transport. PH domains have functions involved in targeting proteins to the appropriate cellular location and have a common fold. Less than 10% of PH domains bind phosphoinositide phosphates (PIPs). PH domains are distinguished by their specific high-affinity binding to PIPs which results in targeting some PH domain proteins to the plasma membrane. PH domains are found in cellular signaling proteins such as serine/threonine kinases, tyrosine kinases, regulators of G-proteins, endocytotic GTPases, adaptors, and lipid-associated enzymes.  They catalyze phospholipid exchange (PI4P for PS) between the plasma membrane and the endoplasmic reticulum (Chung et al. 2015).

2.A  Porters (uniporters, symporters, antiporters)
2.B  Nonribosomally synthesized porters
2.C  Ion-gradient-driven energizers